The DUF401 (DUF401) Family (TC 9.B.408)

Transporter Classification Database family. Class 9: Incompletely Characterized Transport Systems; subclass 9.B: Putative transport proteins. 8 transport systems.

9.B.408.1.1  Uncharacterized protein of 395 aas and 12 TMSs.
Example: UP of Candidatus Prometheoarchaeum syntrophicum
Protein: WP_162306615 - WP_162306615.1 DUF401 family protein - Candidatus Prometheoarchaeum syntrophicum - 12 TMS

9.B.408.1.2  Uncharacterized protein of 379 aas and 9 TMSs
Example: UP of Hyperthermus butylicus
Protein: ABM80642.1 - conserved archaeal protein - Hyperthermus butylicus DSM 5456 - 9 TMS

9.B.408.1.3  DUF401 family protein of 402 aas and 9 - 10 TMSs.
Example: DUF401 domain protein of Enterocloster bolteae
Protein: WP_002570242.1 - DUF401 family protein - Enterocloster bolteae - 9 TMS

9.B.408.1.4  Uncharacterized DUF401 protein of 376 aas and 11 TMSs
Example: UP of Parasutterella sp.
Protein: MVX56638.1 - DUF401 family protein - Parasutterella sp. NM82_D38 - 11 TMS

9.B.408.1.5  DUF401 family protein of 425 aas and 12 TMSs in a 4 + 3 + 2 + 3 + 1 TMS arrangement.
Example: Duf401 protein of Thermoplasmatales archaeon
Protein: MCK4995829.1 - MAG: DUF401 family protein - Thermoplasmatales archaeon - 11 TMS

9.B.408.1.6  DUF401 family protein of 422 aas and 12 TMSs in a 4 + 2 + 5 + 1 TMS arrangement.
Example: DUF401 family protein of Candidatus Bathyarchaeia archaeon
Protein: MEM1767292.1 - MAG: DUF401 family protein - Candidatus Bathyarchaeia archaeon - 10 TMS

9.B.408.1.7  DUF401 family protein of 422 aas and 12 - 14 TMSs in a 4 + 2 + 6 - 8 TMS arrangement.
Example: DUF401 protein of Candidatus Parvarchaeota archaeon
Protein: MEM0111568.1 - MAG: DUF401 family protein - Candidatus Parvarchaeota archaeon - 10 TMS

9.B.408.1.8  Uncharacterized protein of 437 aas and possibly 13 TMSs in a 4 + 2 + 7 TMS arrangement.
Example: UP of Candidatus Moduliflexus flocculans
Protein: GAK50019.1 - hypothetical protein U14_01244 - Candidatus Moduliflexus flocculans - 12 TMS